Hippo signaling pathway
Molecular Mechanisms in Tumorigenesis of Hepatocellular Carcinoma and in Target Treatments—An Overview. Raluca-Margit Szilveszter, et al. Biomolecules. 2024 Jun;14(6). PMC11201617, F4

Hippo signaling pathway. When the Hippo pathway is off, YAP and TAZ proteins enter the nucleus and bind to the TEAD transcription factor, initiating the transcription of genes that promote cell survival and proliferation. Changes in the extracellular components can activate the Hippo cascade by triggering the activation of NF2 and KIBRA. These activate the kinases MST1/2, leading to the phosphorylation of the protein SAV1. The resulting complex phosphorylates the LATS1/2 and MOB by SAV1. LATS1/2 and MOB then phosphorylates YAP and TAZ. YAP/TAZ interact with the cytoplasmic protein 14-3-3, resulting in their proteasomal degradation. As a result, the transcription factor TEAD inhibits the expression of target genes. KIBRA—kidney and brain expressed protein, NF2—neurofibromatosis 2; SAV1—Salvador homolog 1; LATS1/2—large tumor suppressor homolog 1 and 2 proteins; MST1/2—monopolar spindle-one-binder proteins; YAP—Yes-associated protein; TAZ—transcriptional co-activator with PDZ-binding motif; TEAD—transcriptional enhancer activator domain; Ubiq—ubiquitin

Candidate Homo sapiens genes, from OCR of the figure and alias matching: NF2, MST1, SAV1, LATS2, LATS1
